alanopine dehydrogenase
EC 1.5.1.17
Class: Oxidoreductases > Acting on the CH-NH group of donors > With NAD+ or NADP+ as acceptor
Systematic name: 2,2'-iminodipropanoate:NAD+ oxidoreductase (L-alanine-forming)
Also called: ALPDH; alanopine[meso-N-(1-carboxyethyl)-alanine]dehydrogenase; meso-N-(1-carboxyethyl)-alanine:NAD+ oxidoreductase; alanopine: NAD+ oxidoreductase; ADH (ambiguous); alanopine:NAD+ oxidoreductase

Reaction:
- 2,2'-iminodipropanoate + NAD+ + H2O = L-alanine + pyruvate + NADH + H+

Reactions in KEGG:
- Alanopine + NAD+ + H2O <=> L-Alanine + Pyruvate + NADH + H+ (R00398)

Substrates:
- 2,2'-iminodipropanoate; NAD+; H2O

Products:
- L-alanine; pyruvate; NADH; H+

Comment:
- In the reverse reaction, L-alanine can be replaced by L-cysteine, L-serine or L-threonine; glycine acts very slowly (cf. EC 1.5.1.22 strombine dehydrogenase).

History:
- EC 1.5.1.17 created 1983, modified 1986

References:
- Dando PR. Strombine [N-(carboxymethyl)-D-alanine] dehydrogenase and alanopine [meso-N-(1-carboxyethyl)-alanine dehydrogenase from the mussel Mytilus edulis L. Biochem Soc Trans 9:297-298 (1981)
- Fields JH et al. Alanopine and strombine are novel imino acids produced by a dehydrogenase found in the adductor muscle of the oyster, Crassostrea gigas. Arch Biochem Biophys 201:110-4 (1980) PMID:6156653
- Fields JH and Hochachka PW. Purification and properties of alanopine dehydrogenase from the adductor muscle of the oyster, Crassostrea gigas (Mollusca, Bivalvia). Eur J Biochem 114:615-21 (1981) PMID:7238503
